A KEGG ortholog group

[Reactions catalysed]
  3-Hydroxy-7,8-dimethoxy-6-isopropoxy-2-naphthoate + CoA <=> 3-Hydroxy-7,8-dimethoxy-6-isopropoxy-2-naphthoyl-CoA (R11390)

[Pathways]
  Biosynthesis of enediyne antibiotics (map01059)
  Metabolic pathways (map01100)
  Biosynthesis of secondary metabolites (map01110)

[Modules]
  Kedarcidin 2-hydroxynaphthoate moiety biosynthesis, malonyl-CoA => 3,6,8-trihydroxy-2-naphthoate => 3-hydroxy-7,8-dimethoxy-6-isopropoxy-2-naphthoyl-CoA (M00831)

[Functional classification]
  KEGG Orthology (KO) > Brite Hierarchies > Protein families: metabolism > Polyketide biosynthesis proteins
  Polyketide biosynthesis proteins > Polyketide tailoring proteins > Others

Name of this ortholog: acyl-CoA synthetase
KEGG ortholog K21225
Symbol: kedN2

[Cross-references]
  COG: COG1021

[References]
  Lohman JR et al. Cloning and sequencing of the kedarcidin biosynthetic gene cluster from Streptoalloteichus sp. ATCC 53650 revealing new insights into biosynthesis of the enediyne family of antitumor antibiotics. Mol Biosyst 9:478-91 (2013) doi:10.1039/c3mb25523a
